Reaction: H2O + tert-Butyloxycarbonyl-Glu-Lys-Lys-7-amino-4-methylcoumarin <-> tert-Butyloxycarbonyl-Glu-Lys-Lys + 7-Amino-4-methylcoumarin (SABIO-RK)
MetaNetX Reaction: MNXR132465

Bos taurus: plasmin (EC 3.4.21.7), PLG (P06868), SERPINA3-1 (Q9TTE1). Source: Molecular cloning of endopin 1, a novel serpin localized to neurosecretory vesicles of chromaffin cells. Inhibition of basic residue-cleaving proteases by endopin 1 (PMID 10567388).
  - tert-Butyloxycarbonyl-Glu-Lys-Lys-7-amino-4-methylcoumarin + H2O => 7-Amino-4-methylcoumarin + tert-Butyloxycarbonyl-Glu-Lys-Lys; inhibited by Endopin 1; rate law Inhibition; pH 8, 37 °C; Ki(Endopin 1) 8e-07 M, concentration(tert-Butyloxycarbonyl-Glu-Lys-Lys-7-amino-4-methylcoumarin) 0.0001 M